EC 1.1.1.1: alcohol dehydrogenase (BRENDA) (part 17 of 39)

Activators (+):
- high concentrations of alcohols can bind to the enzyme-NADH complex and activate or inhibit the enzyme; Equus caballus [Plapp 2021]
- isonicotinimidylation and methylation increases activity; Equus caballus [Dworschack 1977]
- without heat treatment the AdhC enzyme shows no detectable activity, but after 10 min at higher temperatures the activity is revealed. The highest activity is measured after 10 min at 100°C; Pyrococcus furiosus [Kube 2006]
- 1,4-dioxane (significant increases in enzyme activity occurs after 25 h incubation at a concentration of 30%); Sulfolobus acidocaldarius [Pennacchio 2010a]
- 2-mercaptoethanol (5 mM, 112% of initial activity); Sulfolobus acidocaldarius [Pennacchio 2010a]
- 2-propanol (120125% activation after incubation for 25 h in the presence of 17% 2-propanol. High concentration (30%) result in enzyme inactivation to 530% of the initial values following 5 h incubation at 50°C); Sulfolobus acidocaldarius [Pennacchio 2010a]
- acetonitrile (120125% activation after incubation for 25 h in the presence of 17% acetonitrile. High concentration (30%) result in enzyme inactivation to 530% of the initial values following 5 h incubation at 50°C); Sulfolobus acidocaldarius [Pennacchio 2010a]
- acetonitrile the enzyme is activated by water-miscible organic solvents; Aeropyrum pernix [Hirakawa 2005]
- Acetylsalicylate (enhances activity); Equus caballus [Negoro 2005]
- butyramide (activates ADH3); Mus musculus [Haseba 2006]
- capronamide (activates ADH3); Mus musculus [Haseba 2006]
- dithiothreitol (1 mM, 123% of initial activity); Yokenella sp. [Ying 2014]
- EDTA (1 mM, 105.7% of initial activity); Geobacillus thermodenitrificans [Liu 2009]
- EDTA (1 mM, 110% of initial activity); Yokenella sp. [Ying 2014]
- EDTA (10 mM, 1.65fold activation); Thermus thermophilus [Pennacchio 2008]
- EDTA (enhances activity); Candida sp. (in: Saccharomycetales) [Yabe 1992]
- ethanol (presence of ethanol or isopropanol and alkalization of the medium sharply activates the NADH:p-NTF-reductase reaction, activity with ubiquinone is also activated); Saccharomyces cerevisiae [Kamenskikh 2018]
- Glutaraldehyde (treating with 0.5% glutaraldehyde solution, the activity of the immobilized enzyme is at maximum); Saccharomyces cerevisiae [Zhao 2009]
- iodoacetamide (1 mM activates up to 25fold); Saccharolobus solfataricus [Raia 2001]
- iodoacetate (1 mM, 1.1fold activation); Devosia riboflavina [Kizaki 2008]
- Isopropanol (presence of ethanol or isopropanol and alkalization of the medium sharply activates the NADH:p-NTF-reductase reaction, activity with ubiquinone is also activated); Saccharomyces cerevisiae [Kamenskikh 2018]
- n-heptane (significant increases in enzyme activity occurs after 25 h incubation at a concentration of 30%); Sulfolobus acidocaldarius [Pennacchio 2010a]
- n-hexane (significant increases in enzyme activity occurs after 25 h incubation at a concentration of 30%); Sulfolobus acidocaldarius [Pennacchio 2010a]
- S-nitrosoglutathione (ADH3-mediated alcohol oxidation is promoted in the presence of S-nitrosoglutathione); Mus musculus [Staab 2008]
- TBME (significant increases in enzyme activity occurs after 25 h incubation at a concentration of 30%); Sulfolobus acidocaldarius [Pennacchio 2010a]
- tert-butanol (activates ADH3); Mus musculus [Haseba 2006]
- tert-butyl hydroperoxide (stimulation up to 100 mM); Equus caballus [Tkachenko 2000]
- Triton X-100 (10% v/v, 3fold increase in activity); Pyrobaculum calidifontis [Ashraf 2017a]
- Triton X-100 (201% relative activity at 10% (v/v)); Thermus sp. [Hoellrigl 2008]
- Urea (130% relative activity at 1 M); Thermus sp. [Hoellrigl 2008]
- Valeramide (activates ADH3); Mus musculus [Haseba 2006]

Inhibitors (-):
- ADH activity is not significantly affected by diamide + GSH treatment. NAD+ and NADH binding to ADH reduce enzyme sensitivity to H2O2 and diethylamine NONOate; Arabidopsis thaliana [Dumont 2018]
- design of inhibitors; Equus caballus [Adolph 1991]
- high concentrations of alcohols can bind to the enzyme-NADH complex and activate or inhibit the enzyme; Equus caballus [Plapp 2021]
- inactivator from rice seedlings; Avena sativa, Citrullus lanatus, Glycine max, Oryza sativa, Pisum sativum, Triticum aestivum, Zea mays [Shimomura 1983]
- no inhibition by 4-chloromercuribenzoate at 0.1 mM and by CuSO4 at 1 mM, poor effects by EDTA, 1,20-phenanthroline, 2-mercaptoethanol, and DTT; [Candida] maris [Kawano 2011]
- no inhibition by 4-methylpyrazole; Hafnia alvei [Nosova 1997]
- no inhibitory: Triton X-100 at 1%, guanidinium hydrochloride at 0.2 M; Geobacillus stearothermophilus [Guagliardi 1996]
- not affected by Cu2+; Saccharolobus solfataricus [Raia 2001]
- presence of EDTA is not significantly inhibitory. Incubation with 100 mM EDTA at 70°C for 2 h results in loss of half of the enzyme activity. The enzyme is highly stable in the presence of up to 8 M urea or up to 6 M guanidine hydrochloride; Pyrobaculum calidifontis [Ashraf 2017a]
- the chlorides of Li+, Na+, K+, Ca2+, Mg2+, and Mn2+ do not affect the activity of the enzyme, whereas the sulfate of heavy metal ions such as Fe2+, Co2+, and Cu2+ cause a slight inactivation; Sulfolobus acidocaldarius [Pennacchio 2010a]
- thiols and dithiols have their main effect, at the enzyme-NAD+-thiol complex level, by competition with alcohol for the catalytic zinc; Equus caballus [Langeland 1999]
- use of competitive dead-end inhibitors to determine the chemical mechanism of action of yeast alcohol dehydrogenase; Saccharomyces cerevisiae [Leskovac 1998]
- 1,10-phenanthroline; Ctenopharyngodon idella, Homo sapiens, Saimiri sciureus, Macaca mulatta, Oryctolagus cuniculus, Chlamydomonas moewusii, Zea mays, Mesocricetus auratus [Fong 1991, Ditlow 1984, Pares 1981, Dafeldecker 1981a, Dafeldecker 1981b, Hoshino 1985, Grondal 1983, Lai 1982, Keung 1996]
- 1,10-phenanthroline (0.2 mM, strong inhibition); Zymomonas mobilis [Kinoshita 1985]
- 1,10-phenanthroline (1 mM, 38% inhibition); Flavobacterium frigidimaris [Kazuoka 2007]
- 1,10-phenanthroline (1 mM, 6% inhibition); Devosia riboflavina [Kizaki 2008]
- 1,10-phenanthroline (1 mM, complete inhibition); Magnusiomyces capitatus [Yamada-Onodera 2007]
- 1,10-phenanthroline (inhibition of isoenzyme A2 and C2, no inhibition of isoenzyme B2); Mus musculus [Algar 1983]
- 1,10-phenanthroline (mixed type inhibition); Mesocricetus auratus [Keung 1988]
- 1,2-dithioglycerol (competitive); Equus caballus [Langeland 1999]
- 1,2-Ethanedithiol (competitive); Equus caballus [Langeland 1999]
- 1,3-propanedithiol (competitive); Equus caballus [Langeland 1999]
- 1,4-Butanedithiol (competitive); Equus caballus [Langeland 1999]
- 1,4-dioxane (30%, 530% inactivation of the initial values following 5 h incubation at 50°C); Sulfolobus acidocaldarius [Pennacchio 2010a]
- 1,4-dithioerythritol (competitive); Equus caballus [Langeland 1999]
- 1,4-dithiothreitol (competitive); Equus caballus [Langeland 1999]
- 1-butyl-3-methylimidazolium tetrafluoroborate (2 mM, 35% of initial activity; 2 mM, 65% inhibition); Thermus thermophilus [Pennacchio 2008]
- 1-butyl-3-methylimidazolium tetrafluoroborate (5%, 50% inhibition, presumably due to a competition of the BF4- ion with the coenzyme phosphate moiety for the anion-binding site of the enzyme); Sulfolobus acidocaldarius [Pennacchio 2013a]
- 1-hydroxypyridine-2-thione (competitive); Equus caballus [Langeland 1999]
- 1-thio-1-phenylmethane (competitive); Equus caballus [Langeland 1999]
- 1-thioacetamide (competitive); Equus caballus [Langeland 1999]
- 1-thioacetate (competitive); Equus caballus [Langeland 1999]
- 1-thiobutane (competitive); Equus caballus [Langeland 1999]
- 1-thioethane (competitive); Equus caballus [Langeland 1999]
- 1-thioglycerol (competitive); Equus caballus [Langeland 1999]
- 1-thiopropane (competitive); Equus caballus [Langeland 1999]
- 1-thiosorbitol (competitive); Equus caballus [Langeland 1999]
- 12-hydroxydodecanoate; Mesocricetus auratus [Keung 1988]
- 1H,1H-heptafluorobutanol (strong inhibitor); Equus caballus [Plapp 2021]
- 2,2'-bipyridine; Homo sapiens, Macaca mulatta [Ditlow 1984, Dafeldecker 1981b]
- 2,2'-bipyridyl (1 mM, 11% inhibition); Devosia riboflavina [Kizaki 2008]
- 2,2'-bipyridyl (1 mM, 78% inhibition); Magnusiomyces capitatus [Yamada-Onodera 2007]
- 2,2'-bipyridyl (91% relative activity at 10 mM); Thermus sp. [Hoellrigl 2008]
- 2,2'-dipyridyl; Oryctolagus cuniculus, Megalodesulfovibrio gigas [Hoshino 1985, Hensgens 1993]
- 2,2,2-Trifluoroethanol; Saccharomyces cerevisiae [Leskovac 1998]
- 2,2,2-Trifluoroethanol (95 mM, 74% inhibition); Schizosaccharomyces pombe [Crichton 2007]
- 2,2,2-Trifluoroethanol (competitive towards ethanol); Scaptodrosophila lebanonensis [Winberg 1986]
- 2,4-dinitrophenol (1 mM, complete inhibition); Devosia riboflavina [Kizaki 2008]
- 2-Chloroethanol (competitive towards ethanol); Scaptodrosophila lebanonensis [Winberg 1986]
- 2-fluoroethanol; Saccharomyces cerevisiae [Leskovac 1998]
- 2-mercapto-1-methylimidazole (competitive); Equus caballus [Langeland 1999]
- 2-mercaptobenzimidazole (competitive); Equus caballus [Langeland 1999]
- 2-mercaptobenzothiazole (competitive); Equus caballus [Langeland 1999]
- 2-mercaptoethanol; Triticum monococcum [Langston 1979]
- 2-mercaptoethanol (1 mM, 19% inhibition); Devosia riboflavina [Kizaki 2008]
- 2-mercaptoethanol (60% inhibition at 10 mM); Saccharomyces cerevisiae [Ouyang 2021]
- 2-mercaptoethanol (competitive); Equus caballus [Langeland 1999]
- 2-mercaptoimidazole (competitive); Equus caballus [Langeland 1999]
- 2-phenylethanethiol (competitive); Equus caballus [Langeland 1999]
- 2-propanol (120125% activation after incubation for 25 h in the presence of 17% 2-propanol. High concentration (30%) result in enzyme inactivation to 530% of the initial values following 5 h incubation at 50°C); Sulfolobus acidocaldarius [Pennacchio 2010a]
- 2-pyridylethanethiol (competitive); Equus caballus [Langeland 1999]
- 2-thioacetate (competitive); Equus caballus [Langeland 1999]
- 2-thiobutane (competitive); Equus caballus [Langeland 1999]
- 2-thiopropane (competitive); Equus caballus [Langeland 1999]
- 2-thiopyridine (competitive); Equus caballus [Langeland 1999]
- 2-thiopyrimidine (competitive); Equus caballus [Langeland 1999]
- 3-butylthiolan 1-oxide (dead-end inhibitor to the enzyme-cofactor complex, inhibition of oxidation reaction); Homo sapiens [Plapp 2003]
- 3-mercapto-1,2,4-triazole (competitive); Equus caballus [Langeland 1999]
- 3-thiopropionate (competitive); Equus caballus [Langeland 1999]
- 4-androsten-3,17-dione (competitive against substrate cyclohexanone); Homo sapiens [Plapp 2003]
- 4-bromobenzyl alcohol-NAD+; Equus caballus [Plapp 2021]
- 4-bromopyrazole; Homo sapiens [Bosron 1979]
- 4-cyanopyrazole; Homo sapiens [Bosron 1979]
- 4-iodopyrazole; Homo sapiens [Bosron 1979]
- 4-iodopyrazole (competitive inhibitor); Saccharolobus solfataricus [Raia 2001]
- 4-methoxypyrazole; Oryctolagus cuniculus, Homo sapiens, Saccharomyces cerevisiae [Hoshino 1985, Kedishvili 1995, Ganzhorn 1987]
- 4-methoxypyrazole (0.1-10 mM, ADH-2 is practically insensitive, ADH-3 is very sensitive); Rattus norvegicus [Julia 1987]
- 4-methoxypyrazole (1 mM, 28% inhibition); Homo sapiens [Bosron 1979]
- 4-methoxypyrazole (class I ADHs migrate towards cathode on starch gel and are very sensitive to 4-methylpyrazole inhibition, class II ADH migrates slowly towards anode and is less sensitive to 4-methylpyrazole, class II ADH migrates rapidly towards anode and is insensitive to 4-methylpyrazole); Oryctolagus cuniculus [Keung 1989b]
- 4-methoxypyrazole (competitive); Mesocricetus auratus [Keung 1988]
- 4-methoxypyrazole (competitive inhibitor of all four isoenzymes); Rattus norvegicus [Mezey 1983]
- 4-methylbenzyl alcohol-NAD+; Equus caballus [Plapp 2021]
- 4-Methylpyrazole; Ctenopharyngodon idella, Saimiri sciureus, Macaca mulatta, Equus caballus, Escherichia coli, Klebsiella oxytoca, Klebsiella pneumoniae, Pseudomonas aeruginosa, Homo sapiens [Fong 1991, Dafeldecker 1981a, Dafeldecker 1981b, Fontaine 2002, Nosova 1997, Kollock 2008]
- 4-Methylpyrazole (1 mM, 31% inhibition); Homo sapiens [Bosron 1979]
- 4-Methylpyrazole (class III enzyme is completely insensitive to inhibition); Homo sapiens [Dafeldecker 1986, Wagner 1984]
- 4-Methylpyrazole (competitive against ethanol); Homo sapiens [Yin 1990]
- 4-Methylpyrazole (competitive inhibitor); Saccharolobus solfataricus [Raia 2001]
- 4-Methylpyrazole (inhibits cell protein carbonylation following exposure to crotyl alcohol); Mus musculus [Fontaine 2002]
- 4-Methylpyrazole (isoenzyme AA-ADH, BB-ADH and TT-ADH); Mesocricetus auratus [Keung 1996]
- 4-Methylpyrazole (no inhibition by 12 mM); Homo sapiens [Pares 1981]
- 4-Methylpyrazole (poor inhibitor, class II isoenzyme); Homo sapiens [Ditlow 1984]
- 4-nitropyrazole; Homo sapiens [Bosron 1979]
- 4-octylpyrazole; Homo sapiens [Woronick 1975]
- 4-pentylpyrazole; Homo sapiens [Woronick 1975, Bosron 1979]
- 4-propylpyrazole; Homo sapiens [Bosron 1979]
- 5-amino-1-pentanol; Equus caballus [Huang 2018]
- 5-beta-D-ribofuranosylnicotinamide adenine dinucleotide (potent and specific inhibitor); Equus caballus [Li 1994]
- 5-hydroxymethylfurfural; Saccharomyces cerevisiae [Laadan 2014]
- 5alpha-androstan-17beta-ol-3-one (i.e. 5alpha-dihydrotestosterone, allosteric, competitive against substrate cyclohexanone, noncompetitive against NAD+ nd ethanol); Homo sapiens [Plapp 2003]
- 6-amino-1-hexanol; Equus caballus [Huang 2018]
- 6-thioguanine (competitive); Equus caballus [Langeland 1999]
- 6-thioguanosine (competitive); Equus caballus [Langeland 1999]
- 8-Amino-6-methoxyquinoline; Homo sapiens [Woronick 1975]
- 8-hydroxyquinoline 5-sulfonic acid; Homo sapiens, Saimiri sciureus [Pares 1981, Dafeldecker 1981a]
- acetaldehyde; Saccharomyces cerevisiae [Laadan 2014]
- acetaldehyde (linear noncompetitive inhibition); Meyerozyma guilliermondii [Indrati 1992]
- acetaldehyde (product inhibition, 50% inhibition at 16 mM); Crocus sativus [Hadizadeh 2004]
- acetaldehyde (slight inhibition); Saccharomyces cerevisiae [Ouyang 2021]
- acetaldehyde (strong product inhibition); Thermomicrobium roseum [Yoon 2002]
- acetamide; Saccharomyces cerevisiae [Leskovac 1998]
- acetaminophen (0.5 mM, 16% inhibition of hepatic allotype ADH1B*1/*1 activity, 6.1% inhibition of hepatic allotype ADH1B*2/*2 activity); Homo sapiens [Chi 2016]
- acetone (50% (v/v), 82% loss of activity); Picrophilus torridus [Hess 2008]
- acetone (product inhibition); Drosophila melanogaster [Winberg 1994]
- acetonitrile (120125% activation after incubation for 25 h in the presence of 17% acetonitrile. High concentration (30%) result in enzyme inactivation to 530% of the initial values following 5 h incubation at 50°C); Sulfolobus acidocaldarius [Pennacchio 2010a]
- Acetylsalicylate (1 mM, 4.4% inhibition of hepatic allotype ADH1B*1/*1 activity, 2.8% inhibition of hepatic allotype ADH1B*2/*2 activity); Homo sapiens [Chi 2016]
- Ag+; Oryctolagus cuniculus [Hoshino 1985]
- Ag+ (1 mM, no residual activity); Yokenella sp. [Ying 2014]
- Ag+ (80% inhibition at 1 mM); Saccharomyces cerevisiae [Ouyang 2021]
- AgNO3 (0.1 mM, 66% inhibition); Leifsonia sp. [Inoue 2005]
- AgNO3 (1 mM, 37% inhibition); Devosia riboflavina [Kizaki 2008]
- Al3+ (1 mM, 18.9% of initial activity); Geobacillus thermodenitrificans [Liu 2009]
- Al3+ (10 mM, 30% loss of activity); Picrophilus torridus [Hess 2008]
- Al3+ (slight inhibition at 0.5 mM); Saccharomyces cerevisiae [Ouyang 2021]
- all-trans-retinal (product inhibition); Homo sapiens [Chou 2002]
- all-trans-retinoic acid (weak feedback inhibition); Homo sapiens [Chou 2002]
- Antimycin (0.0017 mM, 95% inhibition); Schizosaccharomyces pombe [Crichton 2007]
- B4O72-; Zea mays [Leblova 1972]
- Ba2+ (5 mM, 94% inhibition); Methylorubrum extorquens [Koutsompogeras 2006]
- Ba2+ (5 mM, 95% inhibition); Fragaria x ananassa [Koutsompogeras 2006]
- BaCl2 (1 mM, 95% inhibition); Brevibacterium sp. [Hirano 2005]
- BaCl2 (1 mM, complete inhibition); Devosia riboflavina [Kizaki 2008]
- Biochanin A (inhibition of isoenzyme BB-ADH, no inhibition of isoenzyme AA-ADH and TT-ADH); Mesocricetus auratus [Keung 1996]
- Butyraldehyde; Geobacillus stearothermophilus [Kirmair 2015]
- butyramide; Saccharomyces cerevisiae [Ganzhorn 1987]
- Ca2+ (1 mM, 98.4% of initial activity); Geobacillus thermodenitrificans [Liu 2009]
- Ca2+ (100 mM, 70% of initial activity); Thermus thermophilus [Pennacchio 2008]
- Ca2+ (49.0% inhibition at 2.0 mM); Saccharomyces cerevisiae [Ouyang 2021]
- CaCl2 (100 mM, 30% inhibition); Thermus thermophilus [Pennacchio 2008]
- caffeic acid (mixed type of inhibition); Mus musculus [Haseba 2008]
- captopril (competitive); Equus caballus [Langeland 1999]
- CHAPS (10% (w/v), 59% inhibition); Picrophilus torridus [Hess 2008]
- chromomycin A3; Saccharomyces cerevisiae [Devi 2009]
- Cibacron blue (competitive towards NAD+); Scaptodrosophila lebanonensis [Winberg 1986]
- cimetidine (0.2 mM, 2.5% inhibition of hepatic allotype ADH1B*1/*1 activity, 12% inhibition of hepatic allotype ADH1B*2/*2 activity); Homo sapiens [Chi 2016]
- Co2+; Megalodesulfovibrio gigas [Hensgens 1993]
- Co2+ (1 mM, 19% residual activity); Yokenella sp. [Ying 2014]
- Co2+ (1 mM, 51.9% of initial activity); Geobacillus thermodenitrificans [Liu 2009]
- Co2+ (32.0% inhibition at 1.0 mM); Saccharomyces cerevisiae [Ouyang 2021]
- CoCl2 (1 mM, 37% inhibition); Magnusiomyces capitatus [Yamada-Onodera 2007]
- CoCl2 (15% inhibition at 1 mM); [Candida] maris [Kawano 2011]
- coenzyme A (competitive); Equus caballus [Langeland 1999]
- CoSO4 (1 mM, 11% inhibition); Sulfolobus acidocaldarius [Pennacchio 2010a]
- Cr3+ (5 mM, 84% loss of activity); Methylorubrum extorquens [Koutsompogeras 2006]
- Cr3+ (5 mM, 88% loss of activity); Fragaria x ananassa [Koutsompogeras 2006]
- Cu2+; Oryctolagus cuniculus [Hoshino 1985]
- Cu2+ (1 mM, 44.2% of initial activity); Geobacillus thermodenitrificans [Liu 2009]
- Cu2+ (1 mM, 89% of initial activity); Sulfolobus acidocaldarius [Pennacchio 2010a]
- Cu2+ (1 mM, 99% loss of activity); Candida parapsilosis [Nie 2007]
- Cu2+ (1 mM, no% residual activity); Yokenella sp. [Ying 2014]
- Cu2+ (100 mM, 76% of initial activity); Thermus thermophilus [Pennacchio 2008]
- Cu2+ (no effect); Zea mays [Lai 1982]
- Cu2+ (over 90% inhibition at 0.25 mM); Saccharomyces cerevisiae [Ouyang 2021]
- CuCl2 (1 mM, 24% inhibition); Thermus thermophilus [Pennacchio 2008]
- CuCl2 (1 mM, 68% inhibition); Flavobacterium frigidimaris [Kazuoka 2007]
- CuCl2 (1 mM, complete inhibition); Brevibacterium sp., Magnusiomyces capitatus [Hirano 2005, Yamada-Onodera 2007]
- cyanide (competitive with nicotinamide nucleotides. NADH increases cyanide-resistance of ADH II); Zymomonas mobilis [Kalnenieks 2005]
- cyclobutyl carbinol (complete inhibition in vitro at 890 nM, anti-amoebic activity on trophozoites by growth inhibition of recombinant Escherichia coli cells); Entamoeba histolytica [Espinosa 2004]
- Cyclohexanol (competitive); Equus caballus [Malver 2014]
- cyclohexylformamide (dead-end inhibition pattern); Mus musculus [Stroemberg 2004]

References:
[Fong 1991] Fong, W.P. Isolation and characterization of grass carp (Ctenopharyngodon idellus) liver alcohol dehydrogenase (1991), Comp. Biochem. Physiol. B, 98, 297-302.
[Dafeldecker 1986] Dafeldecker, W.P.; Vallee, B.L. Organ-specific human alcohol dehydrogenase: isolation and characterization of isozymes from testis (1986), Biochem. Biophys. Res. Commun., 134, 1056-1063.
[Woronick 1975] Woronick, C.L. Alcohol dehydrogenase from human liver (1975), Methods Enzymol., 41B, 369-374.
[Ditlow 1984] Ditlow, C.C.; Holmquist, B.; Morelock, M.M.; Vallee, B.L. Physical and enzymatic properties of a class II alcohol dehydrogenase isozyme of human liver: pi-ADH (1984), Biochemistry, 23, 6363-6368.
[Wagner 1984] Wagner, F.W.; Pares, X.; Holmquist, B.; Vallee, B.L. Physical and enzymatic properties of a class III isozyme of human liver alcohol dehydrogenase: chi-ADH (1984), Biochemistry, 23, 2193-2199.
[Pares 1981] Pares, X.; Vallee, B.L. New human liver alcohol dehydrogenase forms with unique kinetic characteristics (1981), Biochem. Biophys. Res. Commun., 98, 122-130.
[Bosron 1979] Bosron, W.F.; Li, T.K.; Dafeldecker, W.P.; Vallee, B.L. Human liver pig-alcohol dehydrogenase: kinetic and molecular properties (1979), Biochemistry, 18, 1101-1105.
[Dafeldecker 1981a] Dafeldecker, W.P.; Pares, X.; Vallee, B.L.; Bosron, W.F.; Li, T.K. Simian liver alcohol dehydrogenase: isolation and characterization of isoenzymes from Saimiri sciureus (1981), Biochemistry, 20, 856-861.
[Dafeldecker 1981b] Dafeldecker, W.P.; Meadow, P.E.; Pares, X.; Vallee, B.L. Simian liver alcohol dehydrogenase: isolation and characterization of isoenzymes from Macaca mulatta (1981), Biochemistry, 20, 6729-6734.
[Adolph 1991] Adolph, H.W.; Maurer, P.; Schneider-Bernloehr, H.; Sartorius, C.; Zeppezauer, M. Substrate specificity and stereoselectivity of horse liver alcohol dehydrogenase. Kinetic evaluation of binding and activation parameters controlling the catalytic cycles of unbranched, acyclic secondary alcohols and ketones as substrates of the native and active-site-specific Co(II)-substituted enzyme (1991), Eur. J. Biochem., 201, 615-625.
[Dworschack 1977] Dworschack, R.T.; Plapp, B.V. Kinetics of native and activated isozymes of horse liver alcohol dehydrogenase (1977), Biochemistry, 16, 111-116.
[Winberg 1994] Winberg, J.O.; McKinley-McKee, J.S. Drosophila melanogaster alcohol dehydrogenase: product-inhibition studies (1994), Biochem. J., 301, 901-909.
[Hoshino 1985] Hoshino, T.; Ishigura, I.; Ohta, Y. Rabbit liver alcohol dehydrogenase: purification and properties (1985), J. Biochem., 97, 1163-1172.
[Keung 1989b] Keung, W.M.; Yip, P.K. Rabbit liver alcohol dehydrogenase: isolation and characterization of class I isozymes (1989), Biochem. Biophys. Res. Commun., 158, 445-453.
[Keung 1988] Keung, W.M. A genuine organ specific alcohol dehydrogenase from hamster testes: isolation, characterization and developmental changes (1988), Biochem. Biophys. Res. Commun., 156, 38-45.
[Algar 1983] Algar, E.M.; Seeley, T.L.; Holmes, R.S. Purification and molecular properties of mouse alcohol dehydrogenase isozymes (1983), Eur. J. Biochem., 137, 139-147.
[Julia 1987] Julia, P.; Farres, J.; Pares, X. Characterization of three isoenzymes of rat alcohol dehydrogenase. Tissue distribution and physical and enzymatic properties (1987), Eur. J. Biochem., 162, 179-189.
[Mezey 1983] Mezey, E.; Potter, J.J. Separation and partial characterization of multiple forms of rat liver alcohol dehydrogenase (1983), Arch. Biochem. Biophys., 225, 787-794.
[Kedishvili 1995] Kedishvili, N.Y.; Bosron, W.F.; Stone, C.L.; Hurley, T.D.; Peggs, C.F.; Thomasson, H.R.; Popov, K.M.; Carr, L.G.; Edenberg, H.J.; Li, T.K. Expression and kinetic characterization of recombinant human stomach alcohol dehydrogenase. Active-site amino acid sequence explains substrate specificity copared with liver isozymes (1995), J. Biol. Chem., 270, 3625-3630.
[Li 1994] Li, H.; Hallows, W.H.; Punzi, J.S.; Marquez, V.E.; Carrell, H.L.; Pankiewicz, K.W.; Watanabe, K.A.; Goldstein, B.M. Crystallographic studies of two alcohol dehydrogenase-bound analogues of thiazole-4-carboxamide adenine dinucleotide (TAD), the active anabolite of the antitumor agent tiazofurin (1994), Biochemistry, 33, 23-32.
[Winberg 1986] Winberg, J.O.; Hovik, R.; McKinley-McKee, J.S.; Juan, E.; Gonzalez-Duarte, R. Biochemical properties of alcohol dehydrogenase from Drosophila lebanonensis (1986), Biochem. J., 235, 481-490.
[Kinoshita 1985] Kinoshita, S.; Kakizono, T.; Kadota, K.; Das, K.; Taguchi, H. Purification of two alcohol dehydrogenases from Zymomonas mobilis and their properties (1985), Appl. Microbiol. Biotechnol., 22, 249-254.
[Grondal 1983] Grondal, E.J.M.; Betz, A.; Kreuzberg, K. Partial purification and properties of alcohol dehydrogenase from unicellular green alga Chlamydomonas moewusii (1983), Phytochemistry, 22, 1695-1699.
[Lai 1982] Lai, Y.K.; Chandlee, J.M.; Scandalios, J.G. Purification and characterization of three non-allelic alcohol dehydrogenase isoenzymes in maize (1982), Biochim. Biophys. Acta, 706, 9-18.
[Leblova 1972] Leblova, S.; Ehlichova, D. Purification and some properties of alcohol dehydrogenase from maize (1972), Phytochemistry, 11, 1345-1346.
[Langston 1979] Langston, P.J.; Hart, G.E.; Pace, C.N. Purification and partial characterization of alcohol dehydrogenase from wheat (1979), Arch. Biochem. Biophys., 196, 611-618.
[Shimomura 1983] Shimomura, S.; Beevers, H. Alcohol dehydrogenase inactivator from rice seedlings. Properties and intracellular location (1983), Plant Physiol., 71, 742-746.
[Yabe 1992] Yabe, M.; Shitara, K.; Kawashima, J.; Shinoyama, H.; Ando, A.; Fujii, T. Purification and properties of an alcohol dehydrogenase isozyme from a methanol-using yeast, Candida sp. N-16 (1992), Biosci. Biotechnol. Biochem., 56, 338-339.
[Indrati 1992] Indrati, R.; Ohita, Y. Purification and properties of alcohol dehydrogenase from a mutant strain of Candida guilliermondii (1992), Can. J. Microbiol., 38, 953-957.
[Tkachenko 2000] Tkachenko, A.G.; Winston, G.W. Interaction of alcohol dehydrogenase with tert-butylhydroperoxide: stimulation of the horse liver and inhibition of the yeast enzyme (2000), Arch. Biochem. Biophys., 380, 165-173.
[Ganzhorn 1987] Ganzhorn, A.J.; Green, D.W.; Hershey, A.D.; Gould, R.M.; Plapp, B.V. Kinetic characterization of yeast alcohol dehydrogenases. Amino acid residue 294 and substrate specificity (1987), J. Biol. Chem., 262, 3754-3761.
[Leskovac 1998] Leskovac, V.; Trivic, S.; Anderson, B.M. Use of competitive dead-end inhibitors to determine the chemical mechanism of action of yeast alcohol dehydrogenase (1998), Mol. Cell. Biochem., 178, 219-227.
[Keung 1996] Keung, W.M. Isolation and characterization of three alcohol dehydrogenase isozymes from Syrian golden hamster (1996), Alcohol. Clin. Exp. Res., 20, 213-220.
[Yin 1990] Yin, S.J.; Wang, M.F.; Liao, C.S.; Chen, C.M.; Wu, C.W. Identification of a human stomach alcohol dehydrogenase with distinctive kinetic properties (1990), Biochem. Int., 22, 829-835.
[Langeland 1999] Langeland, B.T.; Morris, D.L.; McKinley-McKee, J.S. Metal binding properties of thiols: complexes with horse liver alcohol dehydrogenase (1999), Comp. Biochem. Physiol. B, 123, 155-162.
[Hensgens 1993] Hensgens, C.M.H.; Vonck, J.; van Beeumen, J.; Bruggen, E.F.J.; Hansen, T.A. Purification and characterization of an oxygen-labile, NAD-dependent alcohol dehydrogenase from Desulfovibrio gigas (1993), J. Bacteriol., 175, 2859-2863.
[Hadizadeh 2004] Hadizadeh, M.; Keyhani, E. Detection and kinetic properties of alcohol dehydrogenase in dormant corm of Crocus sativus L (2004), Acta Hortic., 650, 127-139.
[Stroemberg 2004] Stroemberg, P.; Svensson, S.; Berst, K.B.; Plapp, B.V.; Höög, J.O. Enzymatic mechanism of low-activity mouse alcohol dehydrogenase 2 (2004), Biochemistry, 43, 1323-1328.
[Plapp 2003] Plapp, B.V.; Berst, K.B. Specificity of human alcohol dehydrogenase 1C*2 (gamma2gamma2) for steroids and simulation of the uncompetitive inhibition of ethanol metabolism (2003), Chem. Biol. Interact., 143-144, 183-193.
[Fontaine 2002] Fontaine, F.R.; Dunlop, R.A.; Petersen, D.R.; Burcham, P.C. Oxidative bioactivation of crotyl alcohol to the toxic endogenous aldehyde crotonaldehyde: association of protein carbonylation with toxicity in mouse hepatocytes (2002), Chem. Res. Toxicol., 15, 1051-1058.
[Yoon 2002] Yoon, S.Y.; Noh, H.S.; Kim, E.H.; Kong, K.H. The highly stable alcohol dehydrogenase of Thermomicrobium roseum: purification and molecular characterization (2002), Comp. Biochem. Physiol. B, 132, 415-422.
[Espinosa 2004] Espinosa, A.; Clark, D.; Stanley, S.L., Jr. Entamoeba histolytica alcohol dehydrogenase 2 (EhADH2) as a target for anti-amoebic agents (2004), J. Antimicrob. Chemother., 54, 56-59.
[Chou 2002] Chou, C.F.; Lai, C.L.; Chang, Y.C.; Duester, G.; Yin, S.J. Kinetic mechanism of human class IV alcohol dehydrogenase functioning as retinol dehydrogenase (2002), J. Biol. Chem., 277, 25209-25216.
[Nosova 1997] Nosova, T.; Jousimies-Somer, H.; Kaihovaara, P.; Jokelainen, K.; Heine, R.; Salaspuro, M. Characteristics of alcohol dehydrogenases of certain aerobic bacteria representing human colonic flora (1997), Alcohol. Clin. Exp. Res., 21, 489-494.
[Inoue 2005] Inoue, K.; Makino, Y.; Itoh, N. Purification and characterization of a novel alcohol dehydrogenase from Leifsonia sp. strain S749: a promising biocatalyst for an asymmetric hydrogen transfer bioreduction (2005), Appl. Environ. Microbiol., 71, 3633-3641.
[Kalnenieks 2005] Kalnenieks, U.; Galinina, N.; Toma, M.M. Physiological regulation of the properties of alcohol dehydrogenase II (ADH II) of Zymomonas mobilis: NADH renders ADH II resistant to cyanide and aeration (2005), Arch. Microbiol., 183, 450-455.
[Haseba 2006] Haseba, T.; Duester, G.; Shimizu, A.; Yamamoto, I.; Kameyama, K.; Ohno, Y. In vivo contribution of class III alcohol dehydrogenase (ADH3) to alcohol metabolism through activation by cytoplasmic solution hydrophobicity (2006), Biochim. Biophys. Acta, 1762, 276-283.
[Negoro 2005] Negoro, M.; Wakabayashi, I. Enhancement of alcohol dehydrogenase activity in vitro by acetylsalicylic acid (2005), Eur. J. Pharmacol., 523, 25-28.
[Kazuoka 2007] Kazuoka, T.; Oikawa, T.; Muraoka, I.; Kuroda, S.; Soda, K. A cold-active and thermostable alcohol dehydrogenase of a psychrotorelant from Antarctic seawater, Flavobacterium frigidimaris KUC-1 (2007), Extremophiles, 11, 257-267.
[Koutsompogeras 2006] Koutsompogeras, P.; Kyriacou, A.; Zabetakis, I. Characterizing NAD-dependent alcohol dehydrogenase enzymes of Methylobacterium extorquens and strawberry (Fragaria x ananassa cv. Elsanta) (2006), J. Agric. Food Chem., 54, 235-242.
[Hirano 2005] Hirano, J.; Miyamoto, K.; Ohta, H. Purification and characterization of the alcohol dehydrogenase with a broad substrate specificity originated from 2-phenylethanol-assimilating Brevibacterium sp. KU 1309 (2005), J. Biosci. Bioeng., 100, 318-322.
[Raia 2001] Raia, C.A.; Giordano, A.; Rossi, M. Alcohol dehydrogenase from Sulfolobus solfataricus (2001), Methods Enzymol., 331, 176-195.
[Nie 2007] Nie, Y.; Xu, Y.; Mu, X.Q.; Wang, H.Y.; Yang, M.; Xiao, R. Purification, characterization, gene cloning, and expression of a novel alcohol dehydrogenase with anti-prelog stereospecificity from Candida parapsilosis (2007), Appl. Environ. Microbiol., 73, 3759-3764.
[Pennacchio 2008] Pennacchio, A.; Pucci, B.; Secundo, F.; La Cara, F.; Rossi, M.; Raia, C.A. Purification and characterization of a novel recombinant highly enantioselective short-chain NAD(H)-dependent alcohol dehydrogenase from Thermus thermophilus (2008), Appl. Environ. Microbiol., 74, 3949-3958.
[Hess 2008] Hess, M.; Antranikian, G. Archaeal alcohol dehydrogenase active at increased temperatures and in the presence of organic solvents (2008), Appl. Microbiol. Biotechnol., 77, 1003-1013.
[Crichton 2007] Crichton, P.G.; Affourtit, C.; Moore, A.L. Identification of a mitochondrial alcohol dehydrogenase in Schizosaccharomyces pombe: new insights into energy metabolism (2007), Biochem. J., 401, 459-464.
[Yamada-Onodera 2007] Yamada-Onodera, K.; Fukui, M.; Tani, Y. Purification and characterization of alcohol dehydrogenase reducing N-benzyl-3-pyrrolidinone from Geotrichum capitatum (2007), J. Biosci. Bioeng., 103, 174-178.
[Kizaki 2008] Kizaki, N.; Yasohara, Y.; Nagashima, N.; Hasegawa, J. Characterization of novel alcohol dehydrogenase of Devosia riboflavina involved in stereoselective reduction of 3-pyrrolidinone derivatives (2008), J. Mol. Catal. B, 51, 73-80.
[Zhao 2009] Zhao, Q.; Hou, Y.; Gong, G.H.; Yu, M.A.; Jiang, L.; Liao, F. Characterization of alcohol dehydrogenase from permeabilized brewers yeast cells immobilized on the derived attapulgite nanofibers (2009), Appl. Biochem. Biotechnol., 160, 2287-2299.
[Hoellrigl 2008] Hoellrigl, V.; Hollmann, F.; Kleeb, A.C.; Buehler, K.; Schmid, A. TADH, the thermostable alcohol dehydrogenase from Thermus sp. ATN1: a versatile new biocatalyst for organic synthesis (2008), Appl. Microbiol. Biotechnol., 81, 263-273.
[Staab 2008] Staab, C.A.; Hellgren, M.; Hoeoeg, J.O. Medium- and short-chain dehydrogenase/reductase gene and protein families: Dual functions of alcohol dehydrogenase 3: implications with focus on formaldehyde dehydrogenase and S-nitrosoglutathione reductase activities (2008), Cell. Mol. Life Sci., 65, 3950-3960.
[Devi 2009] Devi, P.G.; Chakraborty, P.K.; Dasgupta, D. Inhibition of a Zn(II)-containing enzyme, alcohol dehydrogenase, by anticancer antibiotics, mithramycin and chromomycin A3 (2009), J. Biol. Inorg. Chem., 14, 347-359.
[Haseba 2008] Haseba, T.; Sugimoto, J.; Sato, S.; Abe, Y.; Ohno, Y. Phytophenols in whisky lower blood acetaldehyde level by depressing alcohol metabolism through inhibition of alcohol dehydrogenase 1 (class I) in mice (2008), Metab. Clin. Exp., 57, 1753-1759.
[Kollock 2008] Kollock, R.; Frank, H.; Seidel, A.; Meinl, W.; Glatt, H. Oxidation of alcohols and reduction of aldehydes derived from methyl- and dimethylpyrenes by cDNA-expressed human alcohol dehydrogenases (2008), Toxicology, 245, 65-75.
[Pennacchio 2013a] Pennacchio, A.; Sannino, V.; Sorrentino, G.; Rossi, M.; Raia, C.A.; Esposito, L. Biochemical and structural characterization of recombinant short-chain NAD(H)-dependent dehydrogenase/reductase from Sulfolobus acidocaldarius highly enantioselective on diaryl diketone benzil (2013), Appl. Microbiol. Biotechnol., 97, 3949-3964.
[Pennacchio 2010a] Pennacchio, A.; Giordano, A.; Pucci, B.; Rossi, M.; Raia, C.A. Biochemical characterization of a recombinant short-chain NAD(H)-dependent dehydrogenase/reductase from Sulfolobus acidocaldarius (2010), Extremophiles, 14, 193-204.
[Kawano 2011] Kawano, S.; Yano, M.; Hasegawa, J.; Yasohara, Y. Purification and characterization of an NADH-dependent alcohol dehydrogenase from Candida maris for the synthesis of optically active 1-(pyridyl)ethanol derivatives (2011), Biosci. Biotechnol. Biochem., 75, 1055-1060.
[Kube 2006] Kube, J.; Brokamp, C.; Machielsen, R.; van der Oost, J.; Maerkl, H. Influence of temperature on the production of an archaeal thermoactive alcohol dehydrogenase from Pyrococcus furiosus with recombinant Escherichia coli (2006), Extremophiles, 10, 221-227.
[Hirakawa 2005] Hirakawa, H.; Kamiya, N.; Kawarabayashi, Y.; Nagamune, T. Log P effect of organic solvents on a thermophilic alcohol dehydrogenase (2005), Biochim. Biophys. Acta, 1748, 94-99.
[Ying 2014] Ying, X.; Wang, Y.; Xiong, B.; Wu, T.; Xie, L.; Yu, M.; Wang, Z. Characterization of an allylic/benzyl alcohol dehydrogenase from Yokenella sp. strain WZY002, an organism potentially useful for the synthesis of alpha,beta-unsaturated alcohols from allylic aldehydes and ketones (2014), Appl. Environ. Microbiol., 80, 2399-2409.
[Kirmair 2015] Kirmair, L.; Seiler, D.L.; Skerra, A. Stability engineering of the Geobacillus stearothermophilus alcohol dehydrogenase and application for the synthesis of a polyamide 12 precursor (2015), Appl. Microbiol. Biotechnol., 99, 10501-10513.
[Guagliardi 1996] Guagliardi, A.; Martino, M.; Iaccarino, I.; De Rosa, M.; Rossi, M.; Bartolucci, S. Purification and characterization of the alcohol dehydrogenase from a novel strain of Bacillus stearothermophilus growing at 70°C (1996), Int. J. Biochem. Cell Biol., 28, 239-246.
[Chi 2016] Chi, Y.C.; Lee, S.L.; Lai, C.L.; Lee, Y.P.; Lee, S.P.; Chiang, C.P.; Yin, S.J. Ethanol oxidation and the inhibition by drugs in human liver, stomach and small intestine: Quantitative assessment with numerical organ modeling of alcohol dehydrogenase isozymes (2016), Chem. Biol. Interact., 258, 134-141.
[Malver 2014] Malver, O.; Sebastian, M.J.; Oppenheimer, N.J. Alteration in substrate specificity of horse liver alcohol dehydrogenase by an acyclic nicotinamide analog of NAD(+) (2014), DNA Repair, 23, 95-100.
[Laadan 2014] Laadan, B.; Wallace-Salinas, V.; Carlsson, A.J.; Almeida, J.R.; Radstroem, P.; Gorwa-Grauslund, M.F. Furaldehyde substrate specificity and kinetics of Saccharomyces cerevisiae alcohol dehydrogenase 1 variants (2014), Microb. Cell Fact., 13, 112.
[Ashraf 2017a] Ashraf, R.; Rashid, N.; Kanai, T.; Imanaka, T.; Akhtar, M. Pcal_1311, an alcohol dehydrogenase homologue from Pyrobaculum calidifontis, displays NADH-dependent high aldehyde reductase activity (2017), Extremophiles, 21, 1101-1110.
[Huang 2018] Huang, L.; Sayoga, G.; Hollmann, F.; Kara, S. Horse liver alcohol dehydrogenase-catalyzed oxidative lactamization of amino alcohols (2018), ACS Catal., 8, 8680-8684 .
[Kamenskikh 2018] Kamenskikh, K.; Vekshin, N. Reactions of NADH oxidation by tetrazolium and ubiquinone catalyzed by yeast alcohol dehydrogenase (2018), Appl. Biochem. Microbiol., 54, 316-319 .
[Plapp 2021] Plapp, B.; Subramanian, R. Alternative binding modes in abortive NADH-alcohol complexes of horse liver alcohol dehydrogenase (2021), Arch. Biochem. Biophys., 701, 108825 .
[Dumont 2018] Dumont, S.; Bykova, N.V.; Khaou, A.; Besserour, Y.; Dorval, M.; Rivoal, J. Arabidopsis thaliana alcohol dehydrogenase is differently affected by several redox modifications (2018), PLoS ONE, 13, e0204530 .
[Ouyang 2021] Ouyang, Y.; Li, Q.; Kuang, X.; Wang, H.; Wu, J.; Ayepa, E.; Chen, H.; Abrha, G.; Zhang, Z.; Li, X.; Ma, M. YMR152W from Saccharomyces cerevisiae encoding a novel aldehyde reductase for detoxification of aldehydes derived from lignocellulosic biomass (2021), J. Biosci. Bioeng., 131, 39-46 .
[Liu 2009] Liu, X.; Dong, Y.; Zhang, J.; Zhang, A.; Wang, L.; Feng, L. Two novel metal-independent long-chain alkyl alcohol dehydrogenases from Geobacillus thermodenitrificans NG80-2 (2009), Microbiology, 155, 2078-2085 .